# CD79A
Organism: Homo sapiens
Protein name: B-cell antigen receptor complex-associated protein alpha chain

Ligands in cell-cell communication lists:
BTLA (B- and T-lymphocyte attenuator): listed by CellTalkDB, EMBRACE (via LIANA), LIANA consensus, LRdb, NicheNet v2, OmniPath ligrecextra, Ramilowski 2015, connectomeDB2020, iTALK; plasma membrane ligand; literature supported; checkpoint; PMID 19155498
FN1 (Fibronectin): listed by CellTalkDB, EMBRACE (via LIANA), LIANA consensus, LRdb, OmniPath ligrecextra, Ramilowski 2015, iTALK; putative; PMID 32196115, 18243143
CXCL8 (Interleukin-8): listed by CellTalkDB, LIANA consensus, OmniPath ligrecextra; PMID 32196115
IL8: listed by LRdb, Ramilowski 2015, iTALK; putative; cytokine